opicapone
Type: synthetic organic, approved drug

Targets:
1. Catechol-O-methyltransferase [Comt] (inhibitor, inhibition; pKi 8.8; rat; PMID 24847974)
2. Catechol-O-methyltransferase [Comt] (inhibitor, inhibition; pKi 8.8; mouse; PMID 24847974)
3. Catechol-O-methyltransferase [COMT] (inhibitor, inhibition, selective; pKi 9.0; human; PMID 24847974)